A KEGG ortholog group

Pathways:
  TGF-beta signaling pathway (map04350)

Diseases:
  Hemochromatosis (H00211)

This ortholog is hemojuvelin.
KEGG ortholog K23100
Symbol: HJV, RGMC

Genes in model organisms:
  Homo sapiens (human): HJV
  Mus musculus (house mouse): Hjv
  Rattus norvegicus (rat): Hjv
  Danio rerio (zebrafish): hjv

References:
  Niederkofler V et al. Repulsive guidance molecule (RGM) gene function is required for neural tube closure but not retinal topography in the mouse visual system. J Neurosci 24:808-18 (2004) doi:10.1523/JNEUROSCI.4610-03.2004
